# Etirinotecan pegol tetratriflutate (USAN)
KEGG drug D10427

## Properties
* Formula: C153H176N20O36(C2H4O)n(C2H4O)n(C2H4O)n(C2H4O)n. (C2HF3O2)4

## Efficacy
* Antineoplastic, Topoisomerase I inhibitor

## Targets
* TOP1

## Class
* Antineoplastic
* DG01529  Topoisomerase inhibitor
* DG01526  Topoisomerase I inhibitor

## Classification
* Anatomical Therapeutic Chemical (ATC) classification > L ANTINEOPLASTIC AND IMMUNOMODULATING AGENTS > L01 ANTINEOPLASTIC AGENTS > L01C PLANT ALKALOIDS AND OTHER NATURAL PRODUCTS > L01CE Topoisomerase 1 (TOP1) inhibitors > L01CE03 Etirinotecan pegol
* Drug groups > Antineoplastic > DG01529  Topoisomerase inhibitor > DG01526  Topoisomerase I inhibitor > DG01267  Etirinotecan pegol
* Target-based classification of drugs > Enzymes > Isomerases (EC5) > DNA topoisomerase > TOP1

## Comment
* ATC code: L01CE03
* Chemical structure group: DG01267

## Cross-references
* CAS: 1193151-12-0
* PubChem: 172232520
